idh1 (ZFIN:ZDB-GENE-031006-1)
GO-CAM causal activity model. Organism: Danio rerio.

Annotated activities:
- idh1 acts causally upstream of or within hemopoiesis [mutant phenotype: PMID 25778530]